Organism: Cryptosporiopsis sp. 8999
Core enzymes: NR-PKS, HR-PKS

Genes, in cluster order
- dmxL4 (QCL09087.1; 406 aa, -): transcription factor DmxL4
- dmxL3 (QCL09088.1; 514 aa, -): cytochrome P450 monooxygenase DmxL3
- dmxL2 (QCL09089.1; 2406 aa, -): polyketide synthase DmxL2
- dmxL1 (QCL09090.1; 2299 aa, +): acetyl-CoA carboxylase DmxL1
- dmx-nrPKS (QCL09091.1; 1781 aa, -): polyketide synthase Dmx-nrPKS
- dmxR1 (QCL09092.1; 322 aa, +): metallo-beta-lactamase-like thioesterase DmxR1
- dmxR2 (QCL09093.1; 465 aa, +): transferase DmxR2
- dmxR3 (QCL09094.1; 286 aa, -): short-chain dehydrogenase/reductase DmxR3
- dmxR4 (QCL09095.1; 564 aa, -): major facilitator superfamily transporter DmxR4
- dmxR5 (QCL09096.1; 508 aa, +): cytochrome P450 monooxygenase DmxR5
- dmxR6 (QCL09097.1; 446 aa, +): dioxygenase DmxR6
- dmxR7 (QCL09098.1; 238 aa, -): short-chain dehydrogenase/reductase DmxR7
- dmxR8 (QCL09099.1; 324 aa, +): short-chain dehydrogenase/reductase DmxR8
- dmxR9 (QCL09100.1; 517 aa, -): FAD-dependent monooxygenase DmxR9
- dmxR10 (QCL09101.1; 150 aa, +): isomerase DmxR10
- dmxR11 (QCL09102.1; 262 aa, +): hypothetical protein DmxR11
- dmxR12 (QCL09103.1; 246 aa, +): short-chain dehydrogenase/reductase DmxR12
- dmxR13 (QCL09104.1; 458 aa, -): acyltransferase DmxR13
- dmxR14 (QCL09105.1; 436 aa, +): transcription factor DmxR14
- dmxR15 (QCL09106.1; 146 aa, -): decarboxylase DmxR15
- dmxR16 (QCL09107.1; 171 aa, +): anthrone oxygenase DmxR16
- dmxR17 (QCL09108.1; 160 aa, -): dehydratase DmxR17
- dmxR18 (QCL09109.1; 264 aa, +): short-chain dehydrogenase/reductase DmxR18

References: PMID 30996871, doi:10.1039/c8sc05126g

The cluster makes cryptosporioptides (FunBGCs FBGC00028).